PKLR: pathway-derived functional interactions
Reactome functional interaction network. Organism: Homo sapiens.

- PKLR is acted on by [expression control] EP300, HNF4A, HSF1, NFIC, SP1, SREBF1, USF1, USF2.
- PKLR is inhibited by (-) [inhibition] PKM.